MNXR97212: Transport of 3-hydroxydodecanoyl carnitine into extra cellular space

Reaction: 3-hydroxydodecanoylcarnitine (MNXM150910) [side 1] = 3-hydroxydodecanoylcarnitine (MNXM150910) [side 2]
Mass and charge balanced. Transport between compartments.

The same reaction in each source database:
- BiGG DDCRNe (Transport of 3-hydroxydodecanoyl carnitine into extra cellular space): 3-hydroxydodecanoylcarnitine [extracellular] = 3-hydroxydodecanoylcarnitine [cytosol]
- BiGG EX_3ddcrn_e (Exchange reaction for 3-hydroxydodecanoyl carnitine): 3-hydroxydodecanoylcarnitine [model boundary] = 3-hydroxydodecanoylcarnitine [extracellular]
- VMH 3DDCRNtr: 3-hydroxydodecanoylcarnitine [extracellular] => 3-hydroxydodecanoylcarnitine [cytosol]
- VMH DDCRNe: 3-hydroxydodecanoylcarnitine [cytosol] => 3-hydroxydodecanoylcarnitine [extracellular]
